Illustration of the neuroprotective pathways following GHS-R1A activation by AG or ghrelin agonists in neurons and astrocytes
Acylated Ghrelin as a Multi-Targeted Therapy for Alzheimer's and Parkinson's Disease. Niklas Reich, et al. Front Neurosci. 2020;14:614828. PMC7767977, F1

Illustration of the neuroprotective pathways following GHS-R1α activation by AG or ghrelin agonists in neurons and astrocytes. [1] Mitochondrial function: By activating the key mediator AMPK, AG induces the transcriptional co-activator PGC1α. The latter, in concert with NRF1/2, enhances mitochondrial biogenesis, the synthesis of TFAM and TFAM-mediated mtDNA replication/transcription. By increasing the transcription of Mfn2, PGC1α protects from MPTP/rotenone-driven mitochondrial fragmentation. In addition, AMPK/GAPDH-mediated phosphorylation of nuclear SIRT1 frees the latter deacetylase and leads to the inactivation of pro-inflammatory NF-κB, the activation of the Bax-sequestrating Ku70 and the stimulation of FoxO1-regulated anti-oxidant and autophagy genes. Lastly, the induction of the AMPK/CPT1a/UCP2 pathway prevents pathological mitochondrial depolarization (such as by Aβ). Furthermore, UCP2-driven mitochondrial uncoupling increases the mitochondrial respiration, bioenergetic efficiency and mitigates the co-generation of ROS by the ETC, which may protect from the stress-induced hyperproduction of ATP and ROS during early stages of AD. Given that more advanced stages of AD are characterized by neuronal glucose hypometabolism and a chronic shift toward other bioenergetic processes, in particular the β-oxidation of lipids, AG may support the compensatory execution of β-oxidation to generate ATP. Notably, AMPK inhibits ACC, thus depleting the intracellular malonyl-CoA pools and, in turn, elevating the activity levels of the malonyl-CoA-regulated CPT1a (not shown). [2] Autophagy: (Macro)autophagy is primarily driven by the GHS-R1α/AMPK/TSC1/2-mediated inactivation of mTOR/mTORC1 and the direct phosphorylation of ULK1 via AMPK, resulting in the degradation of cellular waste, amyloids (Aβ/Tau/α-synuclein) and defective mitochondria. Moreover, by raising the intracellular NAD+ levels, AMPK reinforces its activity through the activation of the cytoplasmic, NAD+-dependent SIRT1 and the AMPK-kinase LKB1. SIRT1 is also involved in the deacetylation of Tau at Lys174, which was reported to abrogate the pathological propagation of Tau throughout the brain. Besides triggering autophagy, AG upregulates various ATGs and Beclin-1, while promoting autophagosome maturation and the autophagic flux. [3] Astrocytes: The stimulation of GHS-R1α encourages the expression of the lactate-efflux transporter MCT4 by astrocytes, leading to the increased secretion of lactate, a potent energy source for neurons.

Automatic matches of the figure's words to Homo sapiens gene names (unchecked): TSC2, TSC1, ULK1, ULK2, ATG7, ATG5, SIRT1, GAPDH, UCP2, MFN1, MFN2, BAX, IL6, NRF1, TFAM
Automatic matches of the figure's words to Mus musculus gene names (unchecked): Tsc2, Tsc1, Ulk1, Ulk2, Atg7, Atg5, Sirt1, Gapdh, Ucp2, Mfn1, Mfn2, Bax, Il6, Mtor, Nrf1, Tfam
